Organism: Homo sapiens

Regulation collected from pathway and interaction resources:
1. BMP2 (Bone morphogenetic protein 2) activates [this complex] [CellChatDB, CellPhoneDB, DLRP, HPMR, ICELLNET, KEGG-MEDICUS; PMID 26893264, 10692589, 10881198, 11263668, 12700180, 15064755, 27252362, 31619522, 18436533]
2. BMP4 (Bone morphogenetic protein 4) activates [this complex] [CellChatDB, CellPhoneDB, DLRP, HPMR, ICELLNET, KEGG-MEDICUS; PMID 26893264, 11241215, 27252362, 7644468, 8006002, 8702914, 18436533]
3. BMP6 (Bone morphogenetic protein 6) activates [this complex] [CellChatDB, CellPhoneDB, DLRP, HPMR, ICELLNET, KEGG-MEDICUS; PMID 26893264, 10504300, 11401330, 12297674, 27252362, 27481709]
4. BMP7 (Bone morphogenetic protein 7) activates [this complex] [CellChatDB, CellPhoneDB, DLRP, HPMR, ICELLNET, KEGG-MEDICUS; PMID 26893264, 12297674, 27252362, 7791754, 8605097, 27481709]
5. BMP5 (Bone morphogenetic protein 5) activates [this complex] [CellChatDB, CellPhoneDB, DLRP, ICELLNET, KEGG-MEDICUS; PMID 26893264, 11580864, 27252362, 27481709]
6. BMP8B (Bone morphogenetic protein 8B) activates [this complex] [CellChatDB, DLRP, ICELLNET, KEGG-MEDICUS; PMID 26893264, 27252362, 31127068, 27481709]
7. GDF5 (Growth/differentiation factor 5) activates [this complex] [CellChatDB, CellPhoneDB, ICELLNET, KEGG-MEDICUS; PMID 26893264, 11282024, 9525338, 27481709]
8. GDF6 (Growth/differentiation factor 6) activates [this complex] [CellChatDB, CellPhoneDB, HPMR, ICELLNET, KEGG-MEDICUS; PMID 26893264, 16049014, 9525338, 27481709]
9. BMP8A (Bone morphogenetic protein 8A) activates [this complex] [CellChatDB, CellPhoneDB, ICELLNET, KEGG-MEDICUS; PMID 26893264, 28465413, 27481709]
10. GDF7 (Growth/differentiation factor 7) activates [this complex] [CellChatDB, CellPhoneDB, HPMR, ICELLNET, KEGG-MEDICUS; PMID 26893264, 16049014, 27481709]
11. Signalling regulators without a cited paper, each inhibits [this complex]: BAMBI [CellChatDB-cofactors]
12. Signalling regulators without a cited paper, each activates [this complex]: HFE, HJV, TFR2 [KEGG-MEDICUS]

Intercellular roles and location: cell surface, extracellular, plasma membrane, plasma membrane transmembrane, receptor, transmembrane

Target: BMPR1A+BMPR2
Identifier: complex of P36894_Q13873